Organism: Pseudomonas entomophila (strain DSM 28517 / CCUG 61470 / CECT 7985 / L48)

Sub-pathway: protein N(6)-(lipoyl)lysine from octanoyl-[acyl-carrier-protein]
Step 1 of 2: Octanoyltransferase, gene lipB (PSEEN4820), UniProt Q1I4G0, EC 2.3.1.181
  octanoyl-[ACP] + L-lysyl-[protein] = N(6)-octanoyl-L-lysyl-[protein] + holo-[ACP] + H(+) [RHEA:17665]
  Location: Cytoplasm
  Evidence for the pathway: by sequence model
Step 2 of 2: Lipoyl synthase, gene lipA (PSEEN4819), UniProt Q1I4G1, EC 2.8.1.8
  [[Fe-S] cluster scaffold protein carrying a second [4Fe-4S](2+) cluster] + N(6)-octanoyl-L-lysyl-[protein] + 2 oxidized [2Fe-2S]-[ferredoxin] + 2 S-adenosyl-L-methionine + 4 H(+) = [[Fe-S] cluster scaffold protein] + N(6)-[(R)-dihydrolipoyl]-L-lysyl-[protein] + 4 Fe(3+) + 2 hydrogen sulfide + 2 5'-deoxyadenosine + 2 L-methionine + 2 reduced [2Fe-2S]-[ferredoxin] [RHEA:16585]
  Cofactors: [4Fe-4S] cluster
  Location: Cytoplasm
  Evidence for the pathway: by sequence model

Pathway: protein lipoylation via endogenous pathway (protein modification) in Pseudomonas entomophila (strain DSM 28517 / CCUG 61470 / CECT 7985 / L48).
